BTS1 (SGD:S000005990)
Organism: Saccharomyces cerevisiae S288C
Type: Gene Ontology causal activity model

Annotated activities:
- BTS1 has geranylgeranyl diphosphate synthase activity [direct assay: PMID 7665600]
- BTS1 acts in terpenoid biosynthetic process [mutant phenotype: PMID 7665600]
Other statements:
- BTS1 (located in mitochondrion) [high throughput direct assay: PMID 14562095]